MNXR168514: reaction in the MetaNetX namespace

Reaction: a 1-acyl-sn-glycero-3-phosphocholine (MNXM1108002) + a 1-acylglycerol (MNXM733609) = a 1,2-diacyl-sn-glycero-3-phosphocholine (MNXM1364390) + glycerol (MNXM89612)
Not balanced or not checked.
Compounds:
- a 1-acyl-sn-glycero-3-phosphocholine (MNXM1108002; chebi:58168), C9H19NO7P*, charge 0, SMILES [*]C(=O)OC[C@@H](O)COP(=O)([O-])OCC[N+](C)(C)C
- a 1-acylglycerol (MNXM733609; chebi:35759), C4H7O4*, charge 0, SMILES [*]C(=O)OCC(O)CO
- a 1,2-diacyl-sn-glycero-3-phosphocholine (MNXM1364390; chebi:57643), C10H18NO8P*2, charge 0, SMILES [*]C(=O)OC[C@H](COP(=O)([O-])OCC[N+](C)(C)C)OC([*])=O
- glycerol (MNXM89612; chebi:17754), C3H8O3, charge 0, SMILES OCC(O)CO

The same reaction in each source database:
- Rhea 44428: glycerol + a 1,2-diacyl-sn-glycero-3-phosphocholine = a 1-acylglycerol + a 1-acyl-sn-glycero-3-phosphocholine
